Organism: Escherichia coli K-12 MG1655
Source: EcoCyc 27.1

Reaction steps:
1. UDP-N-acetyl-α-D-glucosamine <=> UDP-N-acetyl-α-D-mannosamine (EC 5.1.3.14)
   enzyme: UDP-N-acetylglucosamine 2-epimerase, encoded by wecB (b3786); activated by UDP-N-acetyl-α-D-glucosamine, UDP-N-acetyl-α-D-glucosamine (allosteric); Km UDP-N-acetyl-α-D-glucosamine 600 µM; kcat UDP-N-acetyl-α-D-glucosamine 7.1 /s; evidence: experimental, PMID 15210128. Note: The equilibrium ratio is 10:1 in favor of UDP-GlcNAc. Measured in a coupled assay, the Hill coefficient for the epimerization of UDP-GlcNAc is 2.29.  The enzyme was also purified from E. coli O14 K7 H- [PMID 381306].

Genes (1): wecB

This is the pathway UDP-N-acetyl-α-D-mannosamine biosynthesis

Identifier: PWY-8462
Pathway class: UDP-sugar Biosynthesis
Linked pathways: UDP-N-acetyl-α-D-glucosamine -> UDP-N-acetyl-D-glucosamine biosynthesis I
